L-isoleucine biosynthesis in Natronomonas pharaonis (strain ATCC 35678 / DSM 2160 / CIP 103997 / JCM 8858 / NBRC 14720 / NCIMB 2260 / Gabara) (Halobacterium pharaonis)

Class: Amino-acid biosynthesis

Sub-pathway: L-isoleucine from 2-oxobutanoate
Step 2 of 4: Ketol-acid reductoisomerase (NADP(+)), gene ilvC (NP_2198A), UniProt Q3IRQ2, EC 1.1.1.86
  (2R)-2,3-dihydroxy-3-methylbutanoate + NADP(+) = (2S)-2-acetolactate + NADPH + H(+) [RHEA:22068]
  (2R,3R)-2,3-dihydroxy-3-methylpentanoate + NADP(+) = (S)-2-ethyl-2-hydroxy-3-oxobutanoate + NADPH + H(+) [RHEA:13493]
  Cofactors: Mg(2+)
  Evidence for the pathway: by sequence model
Step 3 of 4: Dihydroxy-acid dehydratase, gene ilvD (NP_4926A), UniProt Q3IMV2, EC 4.2.1.9
  (2R)-2,3-dihydroxy-3-methylbutanoate => 3-methyl-2-oxobutanoate + H2O [RHEA:24809]
  (2R,3R)-2,3-dihydroxy-3-methylpentanoate => (S)-3-methyl-2-oxopentanoate + H2O [RHEA:27694]
  Cofactors: [2Fe-2S] cluster, Mg(2+)
  Function: Functions in the biosynthesis of branched-chain amino acids. Catalyzes the dehydration of (2R,3R)-2,3-dihydroxy-3-methylpentanoate (2,3-dihydroxy-3-methylvalerate) into 2-oxo-3-methylpentanoate (2-oxo-3-methylvalerate) and of (2R)-2,3-dihydroxy-3-methylbutanoate (2,3-dihydroxyisovalerate) into 2-oxo-3-methylbutanoate (2-oxoisovalerate), the penultimate precursor to L-isoleucine and L-valine, respectively.
  Evidence for the pathway: by sequence model
